Bupirimate
KEGG compound C18776

Properties:
- Formula: C13H24N4O3S
- Exact mass: 316.1569
- Mol weight: 316.42

Classification:
- Pesticides > Pesticides > Fungicides > Pyrimidine fungicides

Cross-references:
- CAS: 41483-43-6
- PubChem: 124489450
- ChEBI: 81952
